AsmA-like proteins and MCE proteins phospholipid transporters
A chimeric Mla-Pqi lipid transport system is required for Brucella abortus survival in macrophages. Adélie Lannoy, et al. EMBO J. 2025 Sep;44(18). PMC12436622, F7

Schematic representations of phospholipid transporters in Escherichia coli. AsmA-like proteins are represented by the YhdP structure, from AlphaFold (Cooper et al, 2025). The let system, Mla pathway and Pqi system comprise MCE proteins (orange). LetB (6V0C) structure was determined by Cryo-EM (Isom et al, 2020), LetA structure is not characterised. MlaEFDB (6XBD) structure was determined by Cryo-EM (Coudray et al, 2020), MlaC (5UWA) structure was determined by Cryo-EM (Ekiert et al, 2017) and OmpF-MlaA (5NUO) structure was determined by X-ray diffraction (Abellon-Ruiz et al, 2017). Multi-MCE domain structure of PqiB (5UVN) was determined by Cryo-EM (Ekiert et al, 2017). PqiC (8Q2C) X-ray diffraction structure was obtained, and the structure of PqiABC was predicted by AlphaFold-Multimer (Cooper et al, 2024). The structure of the MpcEFDA system in Brucella abortus, was predicted by AlphaFold-Multimer in this study. For the Mla system homologues in Veillonella parvula, the structure of MlaD was predicted by AlphaFold2 and the homologues of MlaE and MlaF were identified as conserved (Grasekamp et al, 2023)
